4,4a,5,6,7,8,8a,9-octahydro-5-propyl-1H-pyrzolo(3,4-g)quinoline
organism not stated, Comparative Toxicogenomics Database, MeSH C416545

Interactions in context:
- 4,4a,5,6,7,8,8a,9-octahydro-5-propyl-1H-pyrzolo(3,4-g)quinoline binds to and results in increased activity of DRD2 protein (PMID 1347779, 1977176, 2576311)
- 4,4a,5,6,7,8,8a,9-octahydro-5-propyl-1H-pyrzolo(3,4-g)quinoline binds to and results in increased activity of DRD3 protein (PMID 7936204)
